WDR97 (KIAA1875)
Signalling relations curated in SPIKE. Organism: Homo sapiens.

Interacts with: FBXW7 (Y2H) [PMID 17145710]